glucomannan degradation locus of Chitinophaga pinensis (PUL0441)
============================================================

Experimentally studied polysaccharide utilization locus (dbCAN-PUL).
Substrate: glucomannan
Direction: degradation
Organism: Chitinophaga pinensis
Genome: NC_013132.1 , 7759625-7769685
Loci: Cpin_6154-Cpin_6159
Evidence: mass spectrometry, high performance anion exchange chromatography
PMID: 28069559
CAZyme families: GH130_3,GH43_26|CBM13
Paper: Proteomic insights into mannan degradation and protein secretion by the forest floor bacterium Chitinophaga pinensis. 28069559, J Proteomics. 2017 Mar 6;156:63-74. doi: 10.1016/j.jprot.2017.01.003. Epub 2017 Jan 6.

Together with fungi, saprophytic bacteria are central to the decomposition and recycling of biomass in forest environments. The Bacteroidetes phylum is abundant in diverse habitats, and several species have been shown to be able to deconstruct a wide variety of complex carbohydrates. The genus Chitinophaga is often enriched in hotspots of plant and microbial biomass degradation. We present a proteomic assessment of the ability of Chitinophaga pinensis to grow on and degrade mannan polysaccharides, using an agarose plate-based method of protein collection to minimise contamination with exopolysaccharides and proteins from lysed cells, and to reflect the realistic setting of growth on a solid surface. We show that select Polysaccharide Utilisation Loci (PULs) are expressed in different growth conditions, and identify enzymes that may be involved in mannan degradation. By comparing proteomic and enzymatic profiles, we show evidence for the induced expression of enzymes and PULs in cells grown on mannan polysaccharides compared with cells grown on glucose. In addition, we show that the secretion of putative biomass-degrading enzymes during growth on glucose comprises a system for nutrient scavenging, which employs constitutively produced enzymes. SIGNIFICANCE OF THIS STUDY: Chitinophaga pinensis belongs to a bacterial genus which is prominent in microbial communities in agricultural and forest environments, where plant and fungal biomass is intensively degraded. Such degradation is hugely significant in the recycling of carbon in the natural environment, and the enzymes responsible are of biotechnological relevance in emerging technologies involving the deconstruction of plant cell wall material. The bacterium has a comparatively large genome, which includes many uncharacterised carbohydrate-active enzymes. We present the first proteomic assessment of the biomass-degrading machinery of this species, focusing on mannan, an abundant plant cell wall hemicellulose. Our findings include the identification of several novel enzymes, which are promising targets for future biochemical characterisation. In addition, the data indicate the expression of specific Polysaccharide Utilisation Loci, induced in the presence of different growth substrates. We also highlight how a constitutive secretion of enzymes which deconstruct microbial biomass likely forms part of a nutrient scavenging process.

Genes in order:

CPIN_RS30430, 1-1431 (-): RagB/SusD family nutrient uptake outer membrane protein
CPIN_RS30435, 1450-5178 (-): transporter, TC 1.B.14.6.13
CPIN_RS30440, 5311-6486 (-): signal transduction protein, FecR
CPIN_RS30445, 6579-7145 (-): transcription factor, GerE
CPIN_RS30450, 7244-8368 (+): CAZyme, GH130_3
CPIN_RS37200, 8538-10061 (-): CAZyme, GH43_26 + CBM13